Curated chemical-gene interactions, Comparative Toxicogenomics Database
Organism: Rattus norvegicus

The compound results in increased expression of mRNA:
- Cblb, Cd38, Cd4, Cd8a, Ciita, Cxcr2, Fcgr1a, RT1-DMb, Il2rg, Il9, RT1-Ba, RT1-Db1, Sell (PMID 20955722)
- Bax, Casp3, Cycs (PMID 20156836)
- Casp9 (PMID 21241565)
- Cyp2e1 (PMID 11884239)
- Hmox1 (PMID 24053957)

The compound results in decreased expression of mRNA:
- Ccl5, Cd37, Gp1bb, Herc1, Il7r, Ncam1, Nectin3, Nfatc3, Pf4, Trip12, Wwp1 (PMID 20955722)
- Bcl2 (PMID 20156836)

The compound results in increased expression of protein:
- Casp3, Casp9, Cycs (PMID 20137408)
- Cyp2b1, Cyp2b2, Cyp2e1 (PMID 1417939)
- Bax (PMID 20156836)
- Cyp1a1 (PMID 8135039)
- Hmox1 (PMID 24053957)

The compound results in decreased expression of protein:
- Bax, Bcl2 (PMID 20137408)
- Ache (PMID 21241565)
- Cyp2c11 (PMID 8135039)

The compound results in decreased activity of protein:
- Cat (PMID 24053957)

Interactions in context:
- the compound results in increased expression of and results in increased activity of CYP2E1 protein (PMID 11884239)
- GH1 protein inhibits the reaction [the compound results in increased expression of CYP2E1 protein] (PMID 11884239)

Effects on cell and tissue processes:
- the compound results in decreased central nervous system myelin maintenance, in Brain (PMID 21241565)
- the compound results in decreased glutathione metabolic process, in Brain (PMID 21241565)
- the compound results in increased lipid oxidation, in Liver (PMID 25518993)
- the compound results in increased lipid oxidation, in Brain (PMID 21241565)
- [the compound results in increased lipid oxidation] which results in increased abundance of Malondialdehyde, in Brain (PMID 21241565)
- the compound results in increased positive regulation of apoptotic process, in Liver (PMID 25518993)
- the compound results in increased positive regulation of apoptotic process, in Brain (PMID 21241565)
- the compound results in decreased positive regulation of glutathione peroxidase activity, in Liver (PMID 25518993)
- the compound results in decreased positive regulation of glutathione peroxidase activity, in Kidney (PMID 24053957)
- the compound results in decreased positive regulation of superoxide dismutase activity, in Liver (PMID 25518993)
- the compound results in decreased positive regulation of superoxide dismutase activity, in Kidney (PMID 24053957)
- the compound affects potassium ion homeostasis, in Saccule and Utricle, Cells, Cultured (PMID 33722544)
- [the compound affects potassium ion homeostasis] which results in decreased abundance of Potassium, in Saccule and Utricle, Cells, Cultured (PMID 33722544)

Compound: ethylbenzene (MeSH C004912)
